Reaction: 2 hexacosanoyl-CoA (MNXM1103880) + 3 tetradecanoyl-CoA (MNXM1104283) + 6 octadecanoyl-CoA (MNXM1104352) + 4 hexadecanoyl-CoA (MNXM1106160) + 54 (9Z)-octadecenoyl-CoA (MNXM1364155) + 131 (9Z)-hexadecenoyl-CoA (MNXM1364251) + 2 fecosterol (MNXM731707) = 2 Fecosterol ester (yeast specific) (MNXM147106) + 200 CoA (MNXM727276)
Not balanced or not checked.
Compounds:
- hexacosanoyl-CoA (MNXM1103880; chebi:64868), C47H82N7O17P3S, charge -4, SMILES CCCCCCCCCCCCCCCCCCCCCCCCCC(=O)SCCNC(=O)CCNC(=O)[C@H](O)C(C)(C)COP(=O)([O-])OP(=O)([O-])OC[C@H]1O[C@@H](N2C=NC3=C2N=CN=C3N)[C@H](O)[C@@H]1OP(=O)([O-])[O-]
- tetradecanoyl-CoA (MNXM1104283; chebi:57385), C35H58N7O17P3S, charge -4, SMILES CCCCCCCCCCCCCC(=O)SCCNC(=O)CCNC(=O)[C@H](O)C(C)(C)COP(=O)([O-])OP(=O)([O-])OC[C@H]1O[C@@H](N2C=NC3=C2N=CN=C3N)[C@H](O)[C@@H]1OP(=O)([O-])[O-]
- octadecanoyl-CoA (MNXM1104352; chebi:57394), C39H66N7O17P3S, charge -4, SMILES CCCCCCCCCCCCCCCCCC(=O)SCCNC(=O)CCNC(=O)[C@H](O)C(C)(C)COP(=O)([O-])OP(=O)([O-])OC[C@H]1O[C@@H](N2C=NC3=C2N=CN=C3N)[C@H](O)[C@@H]1OP(=O)([O-])[O-]
- hexadecanoyl-CoA (MNXM1106160; chebi:57379), C37H62N7O17P3S, charge -4, SMILES CCCCCCCCCCCCCCCC(=O)SCCNC(=O)CCNC(=O)[C@H](O)C(C)(C)COP(=O)([O-])OP(=O)([O-])OC[C@H]1O[C@@H](N2C=NC3=C2N=CN=C3N)[C@H](O)[C@@H]1OP(=O)([O-])[O-]
- (9Z)-octadecenoyl-CoA (MNXM1364155; chebi:57387), C39H64N7O17P3S, charge -4, SMILES CCCCCCCC/C=C\CCCCCCCC(=O)SCCNC(=O)CCNC(=O)[C@H](O)C(C)(C)COP(=O)([O-])OP(=O)([O-])OC[C@H]1O[C@@H](N2C=NC3=C2N=CN=C3N)[C@H](O)[C@@H]1OP(=O)([O-])[O-]
- (9Z)-hexadecenoyl-CoA (MNXM1364251; chebi:61540), C37H60N7O17P3S, charge -4, SMILES CCCCCC/C=C\CCCCCCCC(=O)SCCNC(=O)CCNC(=O)[C@H](O)C(C)(C)COP(=O)([O-])OP(=O)([O-])OC[C@H]1O[C@@H](N2C=NC3=C2N=CN=C3N)[C@H](O)[C@@H]1OP(=O)([O-])[O-]
- fecosterol (MNXM731707; chebi:17038), C28H46O, charge 0, SMILES C=C(CC[C@@H](C)[C@H]1CC[C@H]2C3=C(CC[C@]12C)[C@@]1(C)CC[C@H](O)C[C@@H]1CC3)C(C)C
- Fecosterol ester (yeast specific) (MNXM147106; biggM:fecostest_SC)
- CoA (MNXM727276; chebi:57287), C21H32N7O16P3S, charge -4, SMILES CC(C)(COP(=O)([O-])OP(=O)([O-])OC[C@H]1O[C@@H](N2C=NC3=C2N=CN=C3N)[C@H](O)[C@@H]1OP(=O)([O-])[O-])[C@@H](O)C(=O)NCCC(=O)NCCS

The same reaction in each source database:
- BiGG: Coenzyme A + 0.01 Fecosterol ester  yeast specific C1695H2995O101 = 0.655 Hexadecenoyl-CoA (n-C16:1CoA) + 0.27 Octadecenoyl-CoA (n-C18:1CoA) + 0.02 Palmitoyl-CoA (n-C16:0CoA) + 0.03 Stearoyl-CoA (n-C18:0CoA) + 0.015 Tetradecanoyl-CoA (n-C14:0CoA) + 0.01 Fecosterol C28H46O + 0.01 Hexacosanoyl CoA  n C260CoA  C47H82N7O17P3S

Names: Acyl CoAfecosterol acyltransferase (yeast specific)

Source identifiers: BiGG FECOSTAT_SC
MetaNetX MNXR143095
